1-hexadecanoyl-2-nonadioyl-sn-glycero-3-phosphocholine (cpd40969) in ModelSEED biochemistry

formula C33H63NO10P, charge -1; SMILES CCCCCCCCCCCCCCCC(=O)OC[C@H](COP(=O)([O-])OCC[N+](C)(C)C)OC(=O)CCCCCCCC(=O)[O-]; InChIKey GHQQYDSARXURNG-SSEXGKCCSA-M

Synonyms: (9R)-2,2-dimethyl-6-oxido-11-oxo-9-[(palmitoyloxy)methyl]-5,7,10-trioxa-2-azonia-6-phosphanonadecan-19-oate 6-oxide; 1-hexadecanoyl-2-(8-carboxylatooctanoyl)-sn-glycero-3-phosphocholine(1-); 1-hexadecanoyl-2-(9-oxo-9-oxidononanoyl)-sn-glycero-3-phosphocholine(1-); 1-palmitoyl-2-(8-carboxylatooctanoyl)phosphatidylcholine(1-)

ChEBI 78207

Consumed in:
- H2O + 1-hexadecanoyl-2-nonadioyl-sn-glycero-3-phosphocholine => H+ + 1-Palmitoylglycerophosphocholine + Azelaic acid (rxn51383)
- H2O + 1-hexadecanoyl-2-nonadioyl-sn-glycero-3-phosphocholine => H+ + Palmitate + 2-nonadioyl-sn-glycero-3-phosphocholine (rxn55261)
- N-(acetyl)-sphing-4-enine + 1-hexadecanoyl-2-nonadioyl-sn-glycero-3-phosphocholine <=> 2-nonadioyl-sn-glycero-3-phosphocholine + 1-hexadecanoyl-N-(acetyl)-sphing-4-enine (rxn55262)